Curated chemical-gene interactions, Comparative Toxicogenomics Database (part 6 of 20)
Organism: Mus musculus

- [Air Pollutants results in increased abundance of [Ozone co-treated with the compound]] which results in increased expression of DDX41 mRNA (PMID 34911549)
- [Air Pollutants results in increased abundance of the compound] which results in increased expression of DDX41 mRNA (PMID 34911549)
- [Air Pollutants results in increased abundance of the compound] which results in decreased expression of DDX6 mRNA (PMID 34911549)
- [Air Pollutants results in increased abundance of [Ozone co-treated with the compound]] which results in decreased expression of DDX60 mRNA (PMID 34911549)
- [Air Pollutants results in increased abundance of [Ozone co-treated with the compound]] which results in decreased expression of DENND1C mRNA (PMID 34911549)
- [Air Pollutants results in increased abundance of [Ozone co-treated with the compound]] which results in decreased expression of DENND2A mRNA (PMID 34911549)
- [Air Pollutants results in increased abundance of [Ozone co-treated with the compound]] which results in decreased expression of DENND2C mRNA (PMID 34911549)
- [Air Pollutants results in increased abundance of [Ozone co-treated with the compound]] which results in decreased expression of DENND3 mRNA (PMID 34911549)
- [Air Pollutants results in increased abundance of [Ozone co-treated with the compound]] which results in decreased expression of DENND4B mRNA (PMID 34911549)
- [Air Pollutants results in increased abundance of [Ozone co-treated with the compound]] which results in decreased expression of DENND5A mRNA (PMID 34911549)
- [Air Pollutants results in increased abundance of [Ozone co-treated with the compound]] which results in decreased expression of DENND5B mRNA (PMID 34911549)
- [Air Pollutants results in increased abundance of [Ozone co-treated with the compound]] which results in increased expression of DEPDC1A mRNA (PMID 34911549)
- [Air Pollutants results in increased abundance of [Ozone co-treated with the compound]] which results in increased expression of DEPDC1B mRNA (PMID 34911549)
- [Air Pollutants results in increased abundance of [Ozone co-treated with the compound]] which results in increased expression of DERA mRNA (PMID 34911549)
- [Air Pollutants results in increased abundance of [Ozone co-treated with the compound]] which results in increased expression of DEUP1 mRNA (PMID 34911549)
- [Air Pollutants results in increased abundance of the compound] which results in increased expression of DEUP1 mRNA (PMID 34911549)
- [Air Pollutants results in increased abundance of [Ozone co-treated with the compound]] which results in decreased expression of DGAT2 mRNA (PMID 34911549)
- [Air Pollutants results in increased abundance of [Ozone co-treated with the compound]] which results in decreased expression of DGKA mRNA (PMID 34911549)
- [Air Pollutants results in increased abundance of [Ozone co-treated with the compound]] which results in increased expression of DGLUCY mRNA (PMID 34911549)
- [Air Pollutants results in increased abundance of [Ozone co-treated with the compound]] which results in increased expression of DHCR7 mRNA (PMID 34911549)
- [Air Pollutants results in increased abundance of [Ozone co-treated with the compound]] which results in increased expression of DHFR mRNA (PMID 34911549)
- [Air Pollutants results in increased abundance of [Ozone co-treated with the compound]] which results in decreased expression of DHODH mRNA (PMID 34911549)
- [Air Pollutants results in increased abundance of [Ozone co-treated with the compound]] which results in increased expression of DHRS4 mRNA (PMID 34911549)
- [Air Pollutants results in increased abundance of [Ozone co-treated with the compound]] which results in increased expression of DHRS7B mRNA (PMID 34911549)
- [Air Pollutants results in increased abundance of the compound] which results in increased expression of DHRS9 mRNA (PMID 34911549)
- [Air Pollutants results in increased abundance of [Ozone co-treated with the compound]] which results in increased expression of DHX30 mRNA (PMID 34911549)
- [Air Pollutants results in increased abundance of the compound] which results in increased expression of DHX30 mRNA (PMID 34911549)
- [Air Pollutants results in increased abundance of [Ozone co-treated with the compound]] which results in decreased expression of DHX58 mRNA (PMID 34911549)
- [Air Pollutants results in increased abundance of [Ozone co-treated with the compound]] which results in increased expression of DIAPH3 mRNA (PMID 34911549)
- [Air Pollutants results in increased abundance of [Ozone co-treated with the compound]] which results in decreased expression of DIPK2A mRNA (PMID 34911549)
- [Air Pollutants results in increased abundance of [Ozone co-treated with the compound]] which results in decreased expression of DIPK2B mRNA (PMID 34911549)
- [Air Pollutants results in increased abundance of [Ozone co-treated with the compound]] which results in decreased expression of DIRAS2 mRNA (PMID 34911549)
- [Air Pollutants results in increased abundance of [Ozone co-treated with the compound]] which results in decreased expression of DIXDC1 mRNA (PMID 34911549)
- [Air Pollutants results in increased abundance of [Ozone co-treated with the compound]] which results in decreased expression of DKK3 mRNA (PMID 34911549)
- [Air Pollutants results in increased abundance of [Ozone co-treated with the compound]] which results in decreased expression of DLC1 mRNA (PMID 34911549)
- [the compound results in increased abundance of Particulate Matter] which results in increased expression of DLC1 mRNA (PMID 37981204)
- [Air Pollutants results in increased abundance of [Ozone co-treated with the compound]] which results in increased expression of DLEC1 mRNA (PMID 34911549)
- [Air Pollutants results in increased abundance of [Ozone co-treated with the compound]] which results in decreased expression of DLG4 mRNA (PMID 34911549)
- [Air Pollutants results in increased abundance of [Ozone co-treated with the compound]] which results in increased expression of DLGAP5 mRNA (PMID 34911549)
- [Air Pollutants results in increased abundance of [Ozone co-treated with the compound]] which results in decreased expression of DLL4 mRNA (PMID 34911549)
- [Air Pollutants results in increased abundance of [Ozone co-treated with the compound]] which results in increased expression of DLX4 mRNA (PMID 34911549)
- [Air Pollutants results in increased abundance of [Ozone co-treated with the compound]] which results in increased expression of DMKN mRNA (PMID 34911549)
- [Air Pollutants results in increased abundance of [Ozone co-treated with the compound]] which results in increased expression of DMRT2 mRNA (PMID 34911549)
- [Air Pollutants results in increased abundance of [Ozone co-treated with the compound]] which results in increased expression of DNA2 mRNA (PMID 34911549)
- [Air Pollutants results in increased abundance of [Ozone co-treated with the compound]] which results in increased expression of DNAAF1 mRNA (PMID 34911549)
- [Air Pollutants results in increased abundance of [Ozone co-treated with the compound]] which results in increased expression of DNAAF10 mRNA (PMID 34911549)
- [Air Pollutants results in increased abundance of [Ozone co-treated with the compound]] which results in increased expression of DNAAF2 mRNA (PMID 34911549)
- [Air Pollutants results in increased abundance of [Ozone co-treated with the compound]] which results in increased expression of DNAAF4 mRNA (PMID 34911549)
- [Air Pollutants results in increased abundance of [Ozone co-treated with the compound]] which results in increased expression of DNAI2 mRNA (PMID 34911549)
- [Air Pollutants results in increased abundance of [Ozone co-treated with the compound]] which results in increased expression of DNAI4 mRNA (PMID 34911549)
- [Air Pollutants results in increased abundance of the compound] which results in increased expression of DNAJA1 mRNA (PMID 34911549)
- [Air Pollutants results in increased abundance of the compound] which results in increased expression of DNAJB1 mRNA (PMID 34911549)
- [Air Pollutants results in increased abundance of [Ozone co-treated with the compound]] which results in increased expression of DNAJB13 mRNA (PMID 34911549)
- [Air Pollutants results in increased abundance of [Ozone co-treated with the compound]] which results in decreased expression of DNAJB5 mRNA (PMID 34911549)
- [Air Pollutants results in increased abundance of [Ozone co-treated with the compound]] which results in increased expression of DNAJC15 mRNA (PMID 34911549)
- [Air Pollutants results in increased abundance of [Ozone co-treated with the compound]] which results in increased expression of DNAJC2 mRNA (PMID 34911549)
- [Air Pollutants results in increased abundance of [Ozone co-treated with the compound]] which results in increased expression of DNAJC9 mRNA (PMID 34911549)
- [Air Pollutants results in increased abundance of [Ozone co-treated with the compound]] which results in increased expression of DNALI1 mRNA (PMID 34911549)
- [Air Pollutants results in increased abundance of [Ozone co-treated with the compound]] which results in decreased expression of DNASE1L2 mRNA (PMID 34911549)
- [Air Pollutants results in increased abundance of [Ozone co-treated with the compound]] which results in increased expression of DNMT1 mRNA (PMID 34911549)
- [the compound results in increased abundance of Particulate Matter] which results in increased expression of DNMT1 mRNA (PMID 37981204)
- [Air Pollutants results in increased abundance of [Ozone co-treated with the compound]] which results in increased expression of DNPH1 mRNA (PMID 34911549)
- [Air Pollutants results in increased abundance of [Ozone co-treated with the compound]] which results in decreased expression of DOCK10 mRNA (PMID 34911549)
- [Air Pollutants results in increased abundance of [Ozone co-treated with the compound]] which results in decreased expression of DOCK11 mRNA (PMID 34911549)
- [Air Pollutants results in increased abundance of [Ozone co-treated with the compound]] which results in decreased expression of DOCK2 mRNA (PMID 34911549)
- [Air Pollutants results in increased abundance of [Ozone co-treated with the compound]] which results in decreased expression of DOCK4 mRNA (PMID 34911549)
- [Air Pollutants results in increased abundance of [Ozone co-treated with the compound]] which results in decreased expression of DOCK9 mRNA (PMID 34911549)
- [Air Pollutants results in increased abundance of [Ozone co-treated with the compound]] which results in decreased expression of DPEP1 mRNA (PMID 34911549)
- [Air Pollutants results in increased abundance of [Ozone co-treated with the compound]] which results in increased expression of DPF1 mRNA (PMID 34911549)
- [Air Pollutants results in increased abundance of [Ozone co-treated with the compound]] which results in decreased expression of DPF2 mRNA (PMID 34911549)
- [Air Pollutants results in increased abundance of the compound] which results in decreased expression of DPH2 mRNA (PMID 34911549)
- [Air Pollutants results in increased abundance of [Ozone co-treated with the compound]] which results in decreased expression of DPP4 mRNA (PMID 34911549)
- [Air Pollutants results in increased abundance of [Ozone co-treated with the compound]] which results in decreased expression of DPP6 mRNA (PMID 34911549)
- [Air Pollutants results in increased abundance of [Ozone co-treated with the compound]] which results in increased expression of DPP9 mRNA (PMID 34911549)
- [Air Pollutants results in increased abundance of [Ozone co-treated with the compound]] which results in decreased expression of DPT mRNA (PMID 34911549)
- [Air Pollutants results in increased abundance of [Ozone co-treated with the compound]] which results in increased expression of DPY19L2 mRNA (PMID 34911549)
- [Air Pollutants results in increased abundance of [Ozone co-treated with the compound]] which results in decreased expression of DPYD mRNA (PMID 34911549)
- [Air Pollutants results in increased abundance of [Ozone co-treated with the compound]] which results in decreased expression of DPYSL2 mRNA (PMID 34911549)
- [Air Pollutants results in increased abundance of [Ozone co-treated with the compound]] which results in decreased expression of DPYSL5 mRNA (PMID 34911549)
- [Air Pollutants results in increased abundance of [Ozone co-treated with the compound]] which results in increased expression of DSCC1 mRNA (PMID 34911549)
- [Air Pollutants results in increased abundance of [Ozone co-treated with the compound]] which results in increased expression of DSN1 mRNA (PMID 34911549)
- [Air Pollutants results in increased abundance of [Ozone co-treated with the compound]] which results in decreased expression of DST mRNA (PMID 34911549)
- [Air Pollutants results in increased abundance of [Ozone co-treated with the compound]] which results in increased expression of DTL mRNA (PMID 34911549)
- [Air Pollutants results in increased abundance of [Ozone co-treated with the compound]] which results in increased expression of DTNB mRNA (PMID 34911549)
- [Air Pollutants results in increased abundance of [Ozone co-treated with the compound]] which results in increased expression of DTYMK mRNA (PMID 34911549)
- [Air Pollutants results in increased abundance of [Ozone co-treated with the compound]] which results in increased expression of DUOX2 mRNA (PMID 34911549)
- [Air Pollutants results in increased abundance of [Ozone co-treated with the compound]] which results in decreased expression of DUSP1 mRNA (PMID 34911549)
- [Air Pollutants results in increased abundance of [Ozone co-treated with the compound]] which results in decreased expression of DUSP11 mRNA (PMID 34911549)
- [Air Pollutants results in increased abundance of [Ozone co-treated with the compound]] which results in decreased expression of DUSP2 mRNA (PMID 34911549)
- [Air Pollutants results in increased abundance of [Ozone co-treated with the compound]] which results in decreased expression of DUSP3 mRNA (PMID 34911549)
- [Air Pollutants results in increased abundance of [Ozone co-treated with the compound]] which results in decreased expression of DUSP8 mRNA (PMID 34911549)
- [Air Pollutants results in increased abundance of [Ozone co-treated with the compound]] which results in increased expression of DUT mRNA (PMID 34911549)
- [the compound results in increased abundance of Particulate Matter] which results in increased expression of DYNC1H1 mRNA (PMID 37981204)
- [Air Pollutants results in increased abundance of [Ozone co-treated with the compound]] which results in increased expression of DYNC2H1 mRNA (PMID 34911549)
- [Air Pollutants results in increased abundance of [Ozone co-treated with the compound]] which results in increased expression of DYNLRB2 mRNA (PMID 34911549)
- [Air Pollutants results in increased abundance of [Ozone co-treated with the compound]] which results in increased expression of DYNLT1F mRNA (PMID 34911549)
- [Air Pollutants results in increased abundance of [Ozone co-treated with the compound]] which results in increased expression of DYNLT2B mRNA (PMID 34911549)
- [Air Pollutants results in increased abundance of the compound] which results in increased expression of DYNLT3 mRNA (PMID 34911549)
- [Air Pollutants results in increased abundance of [Ozone co-treated with the compound]] which results in decreased expression of DYRK2 mRNA (PMID 34911549)
- [Air Pollutants results in increased abundance of [Ozone co-treated with the compound]] which results in increased expression of DYRK3 mRNA (PMID 34911549)
- [Air Pollutants results in increased abundance of [Ozone co-treated with the compound]] which results in decreased expression of DZANK1 mRNA (PMID 34911549)
- [Air Pollutants results in increased abundance of [Ozone co-treated with the compound]] which results in increased expression of DZIP3 mRNA (PMID 34911549)
- [Air Pollutants results in increased abundance of [Ozone co-treated with the compound]] which results in increased expression of E2F1 mRNA (PMID 34911549)
- [Air Pollutants results in increased abundance of [Ozone co-treated with the compound]] which results in increased expression of E2F3 mRNA (PMID 34911549)
- [Air Pollutants results in increased abundance of [Ozone co-treated with the compound]] which results in increased expression of E2F7 mRNA (PMID 34911549)
- [Air Pollutants results in increased abundance of [Ozone co-treated with the compound]] which results in increased expression of E2F8 mRNA (PMID 34911549)
- [Air Pollutants results in increased abundance of [Ozone co-treated with the compound]] which results in decreased expression of EAR1 mRNA (PMID 34911549)
- [Air Pollutants results in increased abundance of [Ozone co-treated with the compound]] which results in decreased expression of EAR2 mRNA (PMID 34911549)
- [Air Pollutants results in increased abundance of [Ozone co-treated with the compound]] which results in increased expression of EAR6 mRNA (PMID 34911549)
- [Air Pollutants results in increased abundance of [Ozone co-treated with the compound]] which results in decreased expression of EBF1 mRNA (PMID 34911549)
- [Air Pollutants results in increased abundance of [Ozone co-treated with the compound]] which results in decreased expression of EBF3 mRNA (PMID 34911549)
- [Air Pollutants results in increased abundance of [Ozone co-treated with the compound]] which results in decreased expression of EBF4 mRNA (PMID 34911549)
- [Air Pollutants results in increased abundance of [Ozone co-treated with the compound]] which results in increased expression of EBP mRNA (PMID 34911549)
- [Air Pollutants results in increased abundance of [Ozone co-treated with the compound]] which results in decreased expression of ECM2 mRNA (PMID 34911549)
- [Air Pollutants results in increased abundance of [Ozone co-treated with the compound]] which results in increased expression of ECT2 mRNA (PMID 34911549)
- [Air Pollutants results in increased abundance of [Ozone co-treated with the compound]] which results in decreased expression of EDA2R mRNA (PMID 34911549)
- [Air Pollutants results in increased abundance of [Ozone co-treated with the compound]] which results in decreased expression of EDARADD mRNA (PMID 34911549)
- [Air Pollutants results in increased abundance of [Ozone co-treated with the compound]] which results in decreased expression of EDC3 mRNA (PMID 34911549)
- [Air Pollutants results in increased abundance of [Ozone co-treated with the compound]] which results in decreased expression of EDIL3 mRNA (PMID 34911549)
- [Air Pollutants results in increased abundance of [Ozone co-treated with the compound]] which results in decreased expression of EDN1 mRNA (PMID 34911549)
- [Air Pollutants results in increased abundance of [Ozone co-treated with the compound]] which results in decreased expression of EDNRA mRNA (PMID 34911549)
- [Air Pollutants results in increased abundance of [Ozone co-treated with the compound]] which results in decreased expression of EDNRB mRNA (PMID 34911549)
- [Air Pollutants results in increased abundance of [Ozone co-treated with the compound]] which results in increased expression of EED mRNA (PMID 34911549)
- [Air Pollutants results in increased abundance of the compound] which results in increased expression of EED mRNA (PMID 34911549)
- [Air Pollutants results in increased abundance of [Ozone co-treated with the compound]] which results in increased expression of EEF1E1 mRNA (PMID 34911549)
- [Air Pollutants results in increased abundance of [Ozone co-treated with the compound]] which results in increased expression of EFCAB10 mRNA (PMID 34911549)
- [Air Pollutants results in increased abundance of [Ozone co-treated with the compound]] which results in increased expression of EFCAB11 mRNA (PMID 34911549)
- [Air Pollutants results in increased abundance of [Ozone co-treated with the compound]] which results in decreased expression of EFCAB2 mRNA (PMID 34911549)
- [Air Pollutants results in increased abundance of [Ozone co-treated with the compound]] which results in decreased expression of EFCC1 mRNA (PMID 34911549)
- [Air Pollutants results in increased abundance of [Ozone co-treated with the compound]] which results in increased expression of EFHC1 mRNA (PMID 34911549)
- [Air Pollutants results in increased abundance of [Ozone co-treated with the compound]] which results in increased expression of EFHC2 mRNA (PMID 34911549)
- [Air Pollutants results in increased abundance of [Ozone co-treated with the compound]] which results in increased expression of EFNA4 mRNA (PMID 34911549)
- [Air Pollutants results in increased abundance of [Ozone co-treated with the compound]] which results in decreased expression of EFNB1 mRNA (PMID 34911549)
- [Air Pollutants results in increased abundance of [Ozone co-treated with the compound]] which results in decreased expression of EFNB2 mRNA (PMID 34911549)
- [Air Pollutants results in increased abundance of [Ozone co-treated with the compound]] which results in increased expression of EFTUD2 mRNA (PMID 34911549)
- [Air Pollutants results in increased abundance of [Ozone co-treated with the compound]] which results in increased expression of EGFL6 mRNA (PMID 34911549)
- [Air Pollutants results in increased abundance of [Ozone co-treated with the compound]] which results in decreased expression of EGFL7 mRNA (PMID 34911549)
- [Air Pollutants results in increased abundance of [Ozone co-treated with the compound]] which results in decreased expression of EGFLAM mRNA (PMID 34911549)
- [Air Pollutants results in increased abundance of [Ozone co-treated with the compound]] which results in decreased expression of EGFR mRNA (PMID 34911549)
- [Air Pollutants results in increased abundance of [Ozone co-treated with the compound]] which results in decreased expression of EHD3 mRNA (PMID 34911549)
- [Air Pollutants results in increased abundance of [Ozone co-treated with the compound]] which results in decreased expression of EHD4 mRNA (PMID 34911549)
- [Air Pollutants results in increased abundance of the compound] which results in increased expression of EHF mRNA (PMID 34911549)
- [Air Pollutants results in increased abundance of [Ozone co-treated with the compound]] which results in increased expression of EIF1AX mRNA (PMID 34911549)
- [Air Pollutants results in increased abundance of [Ozone co-treated with the compound]] which results in increased expression of EIF2B1 mRNA (PMID 34911549)
- [Air Pollutants results in increased abundance of [Ozone co-treated with the compound]] which results in increased expression of EIF4A1 mRNA (PMID 34911549)
- [the compound results in increased abundance of Particulate Matter] which results in increased expression of EIF5B mRNA (PMID 37981204)
- [Air Pollutants results in increased abundance of [Ozone co-treated with the compound]] which results in decreased expression of ELAC1 mRNA (PMID 34911549)
- [Air Pollutants results in increased abundance of [Ozone co-treated with the compound]] which results in decreased expression of ELMO1 mRNA (PMID 34911549)
- [Air Pollutants results in increased abundance of [Ozone co-treated with the compound]] which results in increased expression of ELN mRNA (PMID 34911549)
- [Air Pollutants results in increased abundance of [Ozone co-treated with the compound]] which results in increased expression of ELOB mRNA (PMID 34911549)
- [Air Pollutants results in increased abundance of [Ozone co-treated with the compound]] which results in increased expression of ELOF1 mRNA (PMID 34911549)
- [Air Pollutants results in increased abundance of [Ozone co-treated with the compound]] which results in increased expression of ELOVL7 mRNA (PMID 34911549)
- [the compound results in increased abundance of Particulate Matter] which results in increased expression of ELP1 mRNA (PMID 37981204)
- [Air Pollutants results in increased abundance of [Ozone co-treated with the compound]] which results in increased expression of EMC8 mRNA (PMID 34911549)
- [Air Pollutants results in increased abundance of [Ozone co-treated with the compound]] which results in decreased expression of EMCN mRNA (PMID 34911549)
- [Air Pollutants results in increased abundance of [Ozone co-treated with the compound]] which results in increased expression of EME1 mRNA (PMID 34911549)
- [Air Pollutants results in increased abundance of [Ozone co-treated with the compound]] which results in decreased expression of EMID1 mRNA (PMID 34911549)
- [Air Pollutants results in increased abundance of the compound] which results in decreased expression of EMID1 mRNA (PMID 34911549)
- [Air Pollutants results in increased abundance of [Ozone co-treated with the compound]] which results in decreased expression of EML3 mRNA (PMID 34911549)
- [Air Pollutants results in increased abundance of [Ozone co-treated with the compound]] which results in decreased expression of EML6 mRNA (PMID 34911549)
- [Air Pollutants results in increased abundance of [Ozone co-treated with the compound]] which results in decreased expression of ENDOG mRNA (PMID 34911549)
- [Air Pollutants results in increased abundance of [Ozone co-treated with the compound]] which results in decreased expression of ENDOU mRNA (PMID 34911549)
- [Air Pollutants results in increased abundance of [Ozone co-treated with the compound]] which results in decreased expression of ENG mRNA (PMID 34911549)
- [Air Pollutants results in increased abundance of [Ozone co-treated with the compound]] which results in decreased expression of ENHO mRNA (PMID 34911549)
- [Air Pollutants results in increased abundance of [Ozone co-treated with the compound]] which results in increased expression of ENKD1 mRNA (PMID 34911549)
- [Air Pollutants results in increased abundance of [Ozone co-treated with the compound]] which results in increased expression of ENKUR mRNA (PMID 34911549)
- [Air Pollutants results in increased abundance of [Ozone co-treated with the compound]] which results in increased expression of ENO1 mRNA (PMID 34911549)
- [Air Pollutants results in increased abundance of [Ozone co-treated with the compound]] which results in decreased expression of ENPEP mRNA (PMID 34911549)
- [Air Pollutants results in increased abundance of [Ozone co-treated with the compound]] which results in increased expression of ENPP1 mRNA (PMID 34911549)
- [Air Pollutants results in increased abundance of the compound] which results in increased expression of ENPP1 mRNA (PMID 34911549)
- [Air Pollutants results in increased abundance of [Ozone co-treated with the compound]] which results in decreased expression of ENPP2 mRNA (PMID 34911549)
- [Air Pollutants results in increased abundance of [Ozone co-treated with the compound]] which results in increased expression of ENTPD7 mRNA (PMID 34911549)
- [Air Pollutants results in increased abundance of [Ozone co-treated with the compound]] which results in decreased expression of EPAS1 mRNA (PMID 34911549)
- [Air Pollutants results in increased abundance of [Ozone co-treated with the compound]] which results in decreased expression of EPB41 mRNA (PMID 34911549)
- [Air Pollutants results in increased abundance of the compound] which results in increased expression of EPB41 mRNA (PMID 34911549)
- [Air Pollutants results in increased abundance of [Ozone co-treated with the compound]] which results in decreased expression of EPB41L2 mRNA (PMID 34911549)
- [Air Pollutants results in increased abundance of [Ozone co-treated with the compound]] which results in increased expression of EPB41L5 mRNA (PMID 34911549)
- [Air Pollutants results in increased abundance of the compound] which results in increased expression of EPB42 mRNA (PMID 34911549)
- [Air Pollutants results in increased abundance of [Ozone co-treated with the compound]] which results in decreased expression of EPC1 mRNA (PMID 34911549)
- [Air Pollutants results in increased abundance of [Ozone co-treated with the compound]] which results in decreased expression of EPHB4 mRNA (PMID 34911549)
- [Air Pollutants results in increased abundance of [Ozone co-treated with the compound]] which results in decreased expression of EPHX1 mRNA (PMID 34911549)
- [Air Pollutants results in increased abundance of [Ozone co-treated with the compound]] which results in decreased expression of EPM2A mRNA (PMID 34911549)
- [Air Pollutants results in increased abundance of [Ozone co-treated with the compound]] which results in decreased expression of EPS8L2 mRNA (PMID 34911549)
- [Air Pollutants results in increased abundance of [Ozone co-treated with the compound]] which results in decreased expression of ERCC2 mRNA (PMID 34911549)
- [Air Pollutants results in increased abundance of [Ozone co-treated with the compound]] which results in increased expression of ERCC6L mRNA (PMID 34911549)
- [Air Pollutants results in increased abundance of [Ozone co-treated with the compound]] which results in increased expression of EREG mRNA (PMID 34911549)
- [Air Pollutants results in increased abundance of [Ozone co-treated with the compound]] which results in increased expression of ERFE mRNA (PMID 34911549)
- [Air Pollutants results in increased abundance of [Ozone co-treated with the compound]] which results in increased expression of ERG28 mRNA (PMID 34911549)
- [Air Pollutants results in increased abundance of [Ozone co-treated with the compound]] which results in increased expression of ERH mRNA (PMID 34911549)
- [Air Pollutants results in increased abundance of [Ozone co-treated with the compound]] which results in increased expression of ERI2 mRNA (PMID 34911549)

Compound: Soot (MeSH D053260)
